Pathway figure: Study of Baicalin toward COVID-19 Treatment: In silico Target Analysis and in vitro Inhibitory Effects on SARS-CoV-2 Proteases
Paper: Study of Baicalin toward COVID-19 Treatment: In silico Target Analysis and in vitro Inhibitory Effects on SARS-CoV-2 Proteases. Chingju Lin, et al. Biomed Hub. 2021 Sep-Dec;6(3):122-137. PMC8647113, F9
Text mining of the figure suggests these Homo sapiens genes: COMP, ACE, SHE, TH, VILL, VIL1, BED, COPA, TRA, MAK

Caption: Targets of baicalin (annotated with green color) in the pathway “Coronavirus disease − COVID-19 − Homo sapiens (human).” KEGG pathway ID: hsa05171. KEGG copyright permission ID: 210346.
